Category: Pancreas islet beta cells
Organism: Homo sapiens
Source: UniProt tissue, tissue

Members (3):
- NLGN1, NLGN2, NLGN3